Follicle-stimulating hormone signaling in Sertoli cells: a licence to the early stages of spermatogenesis
Follicle-stimulating hormone signaling in Sertoli cells: a licence to the early stages of spermatogenesis. Jia-Ming Wang, et al. Reprod Biol Endocrinol. 2022;20:97. PMC9250200, F1

FSH signaling pathway in SCs. After FSH binds to FSHR on the membrane of SCs, FSH signaling is activated. FSHR recruits different types of G proteins to mediate different signaling pathways. Recruitment of Gβγ subunits activates the PI3K/Akt/mTOR signaling pathway, promoting the translation of mRNAs. Recruitment of the Gɑ subunit activates the cAMP/PKA signaling pathway. Activated PKA directly phosphorylates the CREB protein in the nucleus. Phosphorylated CREB binds to CREs of target genes to regulate transcriptional activity. In addition, PKA activates ERK during Sertoli cell proliferation. ERK activation is also mediated by recruiting the Gɑi subunit. Recently, FSH-induced RA signaling was reported. FSH promotes RA biosynthesis through a cAMP-dependent pathway. RA translocates into the nucleus and binds to RAR/RXR to regulate target gene transcription. The cAMP/PKA signaling pathway participates in Sertoli cell differentiation, SSC self-renewal and differentiation, spermatogonia proliferation and their entry into meiosis, as well as BTB dynamics. The cAMP/PKA/ERK signaling pathway and PI3K/Akt/mTOR signaling pathway induce Sertoli cell proliferation. The cAMP/RA signaling pathway has been shown to participate in SSC differentiation, spermatogonia differentiation and their entry into meiosis. TF: transcription factor

Automatic matches of the figure's words to Homo sapiens gene names (unchecked): MTOR, GC, FSHR
